Caption: A discovery process that derives molecular markers for the bioactivity of defined foods through a human intervention trial, and the use of pathway models (bottom-up) should be followed by an animal model study to verify the markers in vivo. Similarly, the biomarker signature identification of specific nutrients using nutri-omics technology in yeast (top-down) will eventually be tested by an intervention study in an animal model. The output of this process, which might well be iterative, is new knowledge obtained for the biological system, as well as the potential for predictive understanding of that system; in the nutritional arena this would lead to personalized nutrition.
Paper: Yeast Biological Networks Unfold the Interplay of Antioxidants, Genome and Phenotype, and Reveal a Novel Regulator of the Oxidative Stress Response. Jose M. Otero, et al. PLoS One. 2010;5(10):e13606. PMC2963615, F1
Pathway figure: Yeast Biological Networks Unfold the Interplay of Antioxidants, Genome and Phenotype, and Reveal a Novel Regulator of the Oxidative Stress Response
